Organism: Porphyromonas gingivalis (strain ATCC 33277 / DSM 20709 / CIP 103683 / JCM 12257 / NCTC 11834 / 2561)

Sub-pathway: 1-deoxy-D-xylulose 5-phosphate from D-glyceraldehyde 3-phosphate and pyruvate
Step 1 of 1: 1-deoxy-D-xylulose-5-phosphate synthase, gene dxs (PGN_2081), UniProt B2RMK4, EC 2.2.1.7
  D-glyceraldehyde 3-phosphate + pyruvate + H(+) = 1-deoxy-D-xylulose 5-phosphate + CO2 [RHEA:12605]
  Cofactors: Mg(2+), thiamine diphosphate
  Function: Catalyzes the acyloin condensation reaction between C atoms 2 and 3 of pyruvate and glyceraldehyde 3-phosphate to yield 1-deoxy-D-xylulose-5-phosphate (DXP).
  Evidence for the pathway: by sequence model

Pathway: 1-deoxy-D-xylulose 5-phosphate biosynthesis (metabolic intermediate biosynthesis) in Porphyromonas gingivalis (strain ATCC 33277 / DSM 20709 / CIP 103683 / JCM 12257 / NCTC 11834 / 2561).
